EC 1.10.3.14: ubiquinol oxidase (electrogenic, non H+-transporting) (BRENDA)
Reaction: 2 ubiquinol +
Synonyms: appB, bd-I type oxidase, CydA, CydAB, cydABDC, CydB, CydX, cytochrome bd, cytochrome bd oxidase, cytochrome bd quinol oxidase, cytochrome bd-I, cytochrome bd-I complex, cytochrome bd-I oxidase, cytochrome bd-I respiratory oxidase, cytochrome bd-II oxidase subunit II, cytochrome bd-type quinol oxidase